Pathway figure: Handling of convex and rectangular clusters allows network hierarchy to be emphasized
Paper: A generic algorithm for layout of biological networks. Falk Schreiber, et al. BMC Bioinformatics. 2009;10:375-375. PMC2785797, Figure 6

Caption: Handling of convex and rectangular clusters allows network hierarchy to be emphasized. (a) shows an example a metabolic pathway (showing chemical reactions occurring within a cell, in this example a part of the Glycolysis and Gluconeogenesis pathway is used) with compartments manually drawn (manual layout derived from the MetaCrop database []), (b) shows the same network drawn automatically.
